Drug: Teflurane (USAN/INN)
KEGG drug D06055

## Properties
Formula: C2HBrF4
Exact mass: 179.9198
Mol weight: 180.93

## Efficacy
Anesthetic (inhalation)

## Interactions
DDI search

## Class
Neuropsychiatric agent
DG02030  Anesthetics
DG02027  General anesthetics
DG02028  Inhalational anaesthetics
DG01994  Halogenated hydrocarbons

## Classification
Drug groups > Neuropsychiatric agent > DG02030  Anesthetics > DG02027  General anesthetics > DG02028  Inhalational anaesthetics > DG01994  Halogenated hydrocarbons

## Cross-references
CAS: 124-72-1
PubChem: 47207713
LigandBox: D06055
NIKKAJI: J5.549B
